acivicin
organism not stated, Comparative Toxicogenomics Database, MeSH C006303

Acivicin results in decreased activity of protein:
- GGT1 (PMID 1673268)

Effects on cell and tissue processes:
- acivicin inhibits the reaction [Glutathione results in increased membrane lipid catabolic process] (PMID 8094645)
